Characterised fungal biosynthetic genes: brassicicene C (FunBGCs)

Organism: Alternaria brassicicola ATCC 96836

Genes, in cluster order
- orf5 (BAI52802.1; 523 aa, +): cytochrome P450 monooxygenase Orf5